Curated chemical-gene interactions, Comparative Toxicogenomics Database
Organism: organism not stated

The compound results in decreased activity of protein:
- CYP3A4 (PMID 12388057)
- NOX1 (PMID 15364949)
- RAC1 (PMID 19632255)

Interactions in context:
- the compound inhibits the reaction [ALB protein modified form results in increased expression of CXCL8 mRNA] (PMID 19733855)
- the compound inhibits the reaction [EDN1 protein results in increased abundance of Superoxides] (PMID 12600921)
- the compound inhibits the reaction [[6,8-dichloro-2,3-dihydro-3-hydroxymethyl-1,4-benzoxazine co-treated with FGF2 protein] results in increased abundance of Nitric Oxide] (PMID 19539746)
- the compound inhibits the reaction [[6,8-dichloro-2,3-dihydro-3-hydroxymethyl-1,4-benzoxazine co-treated with FGF2 protein] results in increased abundance of Reactive Oxygen Species] (PMID 19539746)

Effects on cell and tissue processes:
- the compound results in increased negative regulation of NAD(P)H oxidase activity (PMID 28322340)

Compound: diphenyleneiodonium (MeSH C007517)
